ATP2B4 (Homo sapiens): relations recorded in Recon X
These relations were computed from reaction records, so a cited paper may support only one of the underlying steps.

ATP2B4 catalyses a step that follows the step catalysed by SLC24A2 [PMID 1309948, 2457808, 2844759, 5961668, 6218823, 7876199 and 60 more]; SLC24A3 [PMID 1309948, 2457808, 2844759, 5961668, 6218823, 7876199 and 60 more]; SLC8A2 [PMID 1309948, 1374913, 2457808, 2484986, 2844759, 5961668 and 57 more].
ATP2B4 catalyses a step that precedes the step catalysed by SLC24A2 [PMID 1309948, 2457808, 2844759, 5961668, 6218823, 7876199 and 60 more]; SLC24A3 [PMID 1309948, 2457808, 2844759, 5961668, 6218823, 7876199 and 60 more]; SLC8A2 [PMID 1309948, 1374913, 2457808, 2484986, 2844759, 5961668 and 57 more].
ATP2B4 controls transport of the chemical calcium(2+) [PMID 1309948, 2457808, 2844759, 5961668, 6218823, 7876199 and 51 more].